Bupropion Drug Metabolism Action Pathway (SMP0143576, PW145244)

Organism: Homo sapiens
Category: Drug Action

Compounds and other labels in the diagram:
Bupropion